L-proline biosynthesis III (from L-ornithine)

Organisms with evidence: Arabidopsis thaliana col, Hordeum vulgare, Nicotiana tabacum, Vigna aconitifolia
Source: MetaCyc

Identifier: PWY-3341
Pathway class: L-proline Biosynthesis
Expected taxonomic range: Viridiplantae
References: PMID 12602867, 15032841, 8103048, 1384052, 9576796, 9351242, 14742440, 8022935

Summary:
In addition to be a major constituent of proteins, proline also acts as an osmotic protectant in bacteria, plants and animals that are under osmotic stress. In Arabidopsis, proline can account for up to 20% of the free amino acid pool after salt stress [PMID 8022935]. There are two alternative routes in proline biosynthesis in higher plants: the ornithine and the glutamate pathways. It is also known that, as in plants, both ornithine and glutamate are precursors of proline biosynthesis in microorganisms and mammals. The plant glutamate pathway differs from that in bacteria and human. In bacteria and human, the conversion of glutamate to glutamate-5-semialdehyde (GSA) is catalyzed by two enzymes via two consecutive reactions, whereas, in higher plants the conversion is catalyzed by a bi-functional enzyme in a single reaction [PMID 1384052]. Many research activities have been devoted to understand the relative contributions of the two alternative pathways to the increased proline accumulations under stress. Measurement of free proline content and gene expression and enzyme activity levels from salt-stress treated plants [PMID 9576796] showed that in young Arabidopsis plants, both the ornithine and the glutamate pathways contribute to the increase of proline level during osmotic stress, whereas, in adult plants, only the glutamate pathway plays an important role in proline accumulation. The decreased ornithine aminotransferase (OAT) and increased pyrroline-5-carboxylate synthetase (P5CS) transcripts level in salt-stressed month bean plants suggested that the glutamate pathway is the major contributor in proline accumulation upon osmotic stress [PMID 8103048]. The same study also found that the glutamate pathway is upregulated under nitrogen limitation, whereas, the ornithine pathway is prominent under high nitrogen input. Studies of transcripts level of P5CS and OAT and their correlations with the free proline content in Medicago, however, suggested that both the ornithine and the glutamate pathways contribute to the osmotic stress-induced proline accumulation [PMID 15032841].

Abscisic acid (ABA) and salt stress stimulate proline biosynthesis in plants [PMID 12602867]. On the other hand, phospholipase D (PLD) was shown a negative regulator of proline biosynthesis in Arabidopsis thaliana [PMID 14742440].

The first reaction catalyzed by P5CS is the rate-limiting step. P5CS is primarily regulated at the transcriptional level [PMID 9351242].

Reactions in order:
1. L-ornithine + 2-oxoglutarate <=> L-glutamate + L-glutamate-5-semialdehyde (EC 2.6.1.13; ORNITHINE-GLU-AMINOTRANSFERASE-RXN)
   enzyme: ornithine aminotransferase [Homo sapiens], encoded by OAT (P04181); cofactors: pyridoxal 5'-phosphate; located in mitochondrial lumen
   enzyme: ornithine aminotransferase [Pseudomonas aeruginosa], encoded by aruC (PA0895); inhibited by N2-acetyl-L-Lysine (competitive), cadaverine, N-acetyl-L-ornithine (competitive), putrescine, L-2,4-diaminobutanoate
   enzyme: ornithine δ-aminotransferase [Pinus sylvestris], encoded by δOAT (Q1RPP3)
   enzyme: ornithine-δ-aminotransferase [Arabidopsis thaliana], encoded by δ-OAT (At5g46180); located in mitochondrion
   enzyme: ornithine aminotransferase [Saccharomyces cerevisiae], encoded by CAR2 (YLR438W); located in cytosol
   enzyme: Ornithine--oxo-glutarate aminotransferase [Bacillus subtilis], encoded by rocD
   enzyme: Ornithine--oxo-glutarate aminotransferase [Vigna aconitifolia], encoded by OAT
2. L-glutamate-5-semialdehyde <=> H+ + H2O + (S)-1-pyrroline-5-carboxylate (SPONTPRO-RXN; spontaneous)
3. (S)-1-pyrroline-5-carboxylate + NAD(P)H + 2 H+ => L-proline + NAD(P)+ (EC 1.5.1.2; PYRROLINECARBREDUCT-RXN)
   enzyme: pyrroline-5-carboxylate reductase [Homo sapiens], encoded by PYCR1 (P32322); inhibited by NADP+ (competitive)
   enzyme: pyrroline-5-carboxylate reductase [Saccharomyces cerevisiae], encoded by PRO3 (YER023W)
   enzyme: PCA reductase [[Clostridium] sticklandii], encoded by proC (O87725)
   enzyme: pyrroline-5-carboxylate reductase [Hordeum vulgare], encoded by PROC1 (F2E7Q2)
   enzyme: pyrroline-5-carboxylate reductase [Escherichia coli], encoded by proC (b0386); inhibited by NADP+ (competitive), L-proline (competitive), p-chloromercuribenzoate; located in cytosol
   enzyme: pyrroline-5-carboxylate reductase, gene not recorded

Genes (10): OAT, aruC, δOAT, δ-OAT, CAR2, rocD, PYCR1, PRO3, proC, PROC1
